EC 1.14.11.72: [2-(trimethylamino)ethyl]phosphonate dioxygenase

Class: Oxidoreductases (EC 1.-.-.-) > Acting on paired donors, with incorporation or reduction of molecular oxygen. The oxygen incorporated need not be derived from O2 (EC 1.14.-.-) > With 2-oxoglutarate as one donor, and incorporation of one atom each of oxygen into both donors (EC 1.14.11.-)
Reaction catalysed:
- [2-(trimethylamino)ethyl]phosphonate + 2-oxoglutarate + O2 = [(1R)-1-hydroxy-2-(trimethylamino)ethyl]phosphonate + succinate + CO2
Rhea reactions: [2-(trimethylamino)ethyl]phosphonate + 2-oxoglutarate + O2 = [(1R)-1-hydroxy-2-(trimethylamino)ethyl]phosphonate + succinate + CO2 (RHEA:11380)
Comments:
- Requires Fe(2+) and ascorbate.
- The enzyme, found in bacteria, participates in a degradation pathway for [2-(trimethylamino)ethyl]phosphonate.
Cofactors recorded on its proteins: Fe(2+) (1), L-ascorbate (1)

Swiss-Prot proteins (1 in 1 organisms):
- Leisingera caerulea (Phaeobacter caeruleus): tmpA (A0A4V8H042)
